Regulon: TtrR regulon
Organism: Shewanella baltica OS155
Source: RegPrecise 3
Regulator type: Transcription factor
Size: 5 genes in 2 operons
Method: comparative genomics reconstruction; positions are relative to the first gene's start codon
Biological process: Tetrathionate reduction
Effector: Tetrathionate
Regulator family: LuxR
Regulator locus tag: Sbal_0593
Regulog: TtrR - Shewanellaceae

Regulated operons:
- ttrB-ttrC-ttrA. Site: TGATATGTGGAAAACCACTATAGT at -130 (score 6). Genes: ttrB (Sbal_0591): Tetrathionate reductase subunit B; ttrC (Sbal_0590): Tetrathionate reductase subunit C; ttrA (Sbal_0589): Tetrathionate reductase subunit A.
- ttrS-ttrR. Site: ACTATAGTGGTTTTCCACATATCA at -299 (score 6). Genes: ttrS (Sbal_0592): Tetrathionate reduction sensor protein TtrS; ttrR (Sbal_0593): Tetrathionate reduction response regulator protein TtrR, LuxR family.
